T cell senescence-related signaling pathways
Immunosenescence: a key player in cancer development. Jingyao Lian, et al. J Hematol Oncol. 2020;13:151. PMC7653700, F3

T cell senescence-related signaling pathways. Tumor-derived cAMP can be transferred to T cells, activating the PKA-CREB signaling pathway, which in turn activates DNA damage and induces T cell senescence. T cell competition for glucose triggers ATM-related DNA damage, activates the ERK1/2 and P38 pathways, and interacts with STAT1/3, which leads to T cell cycle arrest and aging. Activation of the P38 pathway induces the downregulation of TERT, leading to DNA damage. The downregulation of TCR signaling can activate the P38 pathway and inhibit the PI3K-AKT-mTOR signaling pathway, thereby inactivating autophagy and inducing mitochondrial dysfunction and ROS production in senescent T cells. DNA damage induced by the GATA4-C/EBPβ signaling pathway leads to increased secretion of SASP molecules. Similarly, the cGAS-STING signaling pathway also leads to increased secretion of SASP molecules

Automatic matches of the figure's words to Homo sapiens gene names (unchecked): LCK, GATA4, ATM, ZAP70, CGAS, TAB1, TERT, MTOR, STAT3, STAT1
Automatic matches of the figure's words to Mus musculus gene names (unchecked): Lck, Gata4, Atm, Zap70, Cgas, Tab1, Tert, Mtor, Stat3, Stat1
